Equation: 3-methylxanthine + NADH + O2 + H(+) = xanthine + formaldehyde + NAD(+) + H2O
Left side:
- 3-methylxanthine [3-methyl-7H-xanthine]: CHEBI:62208; formula C6H6N4O2, charge 0; SMILES Cn1c(=O)[nH]c(=O)c2[nH]cnc21
- NADH [NADH(2−)]: CHEBI:57945; formula C21H27N7O14P2, charge -2; SMILES NC(=O)C1=CN([C@@H]2O[C@H](COP(=O)([O-])OP(=O)([O-])OC[C@H]3O[C@@H](n4cnc5c(N)ncnc54)[C@H](O)[C@@H]3O)[C@@H](O)[C@H]2O)C=CC1
- O2 [dioxygen]: CHEBI:15379; formula O2, charge 0; SMILES O=O
- H(+) [hydron]: CHEBI:15378; formula H, charge 1; SMILES [H+]
Right side:
- xanthine [9H-xanthine]: CHEBI:17712; formula C5H4N4O2, charge 0; SMILES O=c1[nH]c(=O)c2nc[nH]c2[nH]1
- formaldehyde: CHEBI:16842; formula CH2O, charge 0; SMILES C=O
- NAD(+) [NAD(1−)]: CHEBI:57540; formula C21H26N7O14P2, charge -1; SMILES NC(=O)c1ccc[n+]([C@@H]2O[C@H](COP(=O)([O-])OP(=O)([O-])OC[C@H]3O[C@@H](n4cnc5c(N)ncnc54)[C@H](O)[C@@H]3O)[C@@H](O)[C@H]2O)c1
- H2O [water]: CHEBI:15377; formula H2O, charge 0; SMILES O
Reaction SMILES (left to right): CN1C(=O)NC(=O)C2=C1N=CN2.NC(=O)C1=CN([C@@H]2O[C@H](COP(=O)([O-])OP(=O)([O-])OC[C@H]3O[C@@H](N4C=NC5=C4N=CN=C5N)[C@H](O)[C@@H]3O)[C@@H](O)[C@H]2O)C=CC1.O=O.[H+]>>O=C1NC(=O)C2=C(NC=N2)N1.[H]C([H])=O.NC(=O)C1=CC=C[N+]([C@@H]2O[C@H](COP(=O)([O-])OP(=O)([O-])OC[C@H]3O[C@@H](N4C=NC5=C4N=CN=C5N)[C@H](O)[C@@H]3O)[C@@H](O)[C@H]2O)=C1.[H]O[H]
Status: approved, chemically balanced.

Enzymes curated in Swiss-Prot (1 proteins, 1 organisms):
- Pseudomonas putida (Arthrobacter siderocapsulatus): ndmB (H9N290; experimental; PMID:22328667)

Literature: PMID:22328667, PMID:20966097

Enzyme classification: EC 1.14.13.179, methylxanthine N(3)-demethylase
Cross-references: MetaCyc RXN-13109; KEGG R07967
Rhea entry RHEA:30447.
